Relations of Homo sapiens TMEM160 in Comparative Toxicogenomics Database, through Pathway Commons

TMEM160 is affected by Lactic Acid [PMID 30851411]; cisplatin [PMID 27392435]; dicrotophos [PMID 28302478]; dioxygen [PMID 26516004]; ivermectin [PMID 32959892]; ozone [PMID 35430440]; paracetamol [PMID 29067470]; quercitrin [PMID 25193878]; sodium arsenite [PMID 34032870]; sunitinib [PMID 31533062]; thapsigargin [PMID 29453283]; tris(2-butoxyethyl) phosphate [PMID 29024780]; valproic acid [PMID 23179753, 25192806, 25979313, 27188386, 28001369, 29154799].